BRE4 (SGD:S000002390)
GO-CAM causal activity model. Organism: Saccharomyces cerevisiae S288C.

Annotated activities:
- BRE4 acts in endocytosis [mutant phenotype: PMID 11378903]
- BRE4 has no recorded molecular function [no data found: GO_REF:0000015]
Other statements:
- BRE4 (located in cell periphery) [high throughput direct assay: PMID 26928762]